MNXR192958: reaction in the MetaNetX namespace

Reaction: (2S)-4-propylidene-2,3-dihydropyrrole-2-carboxylate (MNXM1132240) + a reduced factor 420 (MNXM5291) = (2S)-4-propyl-2,3-dihydro-1H-pyrrole-2-carboxylate (MNXM1132241) + an oxidized factor 420 (MNXM737667)
Not balanced or not checked.
Compounds:
- (2S)-4-propylidene-2,3-dihydropyrrole-2-carboxylate (MNXM1132240; metacycM:CPD-22825), C8H10NO2, charge -1, SMILES CC/C=C1\C=N[C@H](C(=O)[O-])C1
- a reduced factor 420 (MNXM5291; metacycM:Reduced-Factor-F420), C19H22N3O11P*, charge -1, SMILES [*]C(=O)[C@H](C)OP(=O)([O-])OC[C@@H](O)[C@@H](O)[C@@H](O)CN1C2=CC(O)=CC=C2CC2=C1NC(=O)NC2=O
- (2S)-4-propyl-2,3-dihydro-1H-pyrrole-2-carboxylate (MNXM1132241; metacycM:CPD-22826), C8H12NO2, charge -1, SMILES CCCC1=CN[C@H](C(=O)[O-])C1
- an oxidized factor 420 (MNXM737667; metacycM:Oxidized-Factor-F420), C19H20N3O11P*, charge -1, SMILES [*]C(=O)[C@H](C)OP(=O)([O-])OC[C@@H](O)[C@@H](O)[C@@H](O)CN1C2=CC(O)=CC=C2C=C2C(=O)NC(=O)N=C21

The same reaction in each source database:
- MetaCyc RXN-21207: (2S)-4-propylidene-2,3-dihydropyrrole-2-carboxylate + a reduced factor 420 => (2S)-4-propyl-2,3-dihydro-1H-pyrrole-2-carboxylate + an oxidized factor 420
